Organism: Gallus gallus
Assembly: Heteropentamer

Components:
- CHRNA2 processed chain (Neuronal acetylcholine receptor subunit alpha-2, UniProt P09480-PRO_0000000344)
- CHRNB4 processed chain (Neuronal acetylcholine receptor subunit beta-4 (Fragment), UniProt P26153-PRO_0000000392)

Ligands: acetylcholine (CHEBI:15355); nicotine (CHEBI:18723)
Evidence: biological system reconstruction evidence based on paralogy evidence used in manual assertion (ECO:0005546)
References: PMID 22309577, PMID 25460185, PMID 19498417, PMID 19126755, PMID 10353988, PMID 19481063

Complex: Neuronal nicotinic acetylcholine receptor complex, alpha2-beta4
Complex Portal accession: CPX-184
Also called: ionotropic acetylcholine receptor complex; neuronal nicotinic acetylcholine-gated receptor complex; neuronal nicotinic acetylcholine-gated receptor-channel complex; neuronal acetylcholine receptor; alpha2-beta4; neuronal nicotinic cholinergic receptor complex, alpha2-beta4; neuronal nicotinic acetylcholine-gated cation channel complex; neuronal nicotinic acetylcholine-gated ion channel complex

A ligand-gated ion channel receptor complex that is sensitive to endogenous achetylcholine and exogenous nicotinic agents. Ligand binding causes a conformational change of the receptor resulting in the formation of a pore that is permeable to Na+ and/or Ca2+ (inward) and K+ (outward) thereby depolarising the neuron. Mediates fast, short-lived synaptic transmission of neurotransmitters. Upregulated by pro-inflammatory cytokines, like TNF-alpha.

Properties: Pentamer with probable stoichiometry of 2:3 or 3:2. The alpha subunit always supplies the ‘plus’-side of the ligand binding interface and determines ligand affinity whilst any subunit can supply the ‘minus’-binding side which determines ligand selectivity. At least two ligand binding sides are present. Each subunit has four transmembrane domains and the transmembrane domains 2 line the channel influencing channel conductance and ion selectivity. Signal sequences guide cotranslational assembly in the ER membrane. Palmitoylation of cysteine residues during assembly influence cell-specific expression on the plasma membrane. N-linked, NH2-terminal glycosylation is required for insertion into the plasma membrane. Phosphorylation of the cytoplasmic loop regulates assembly, expression and function. MW ~290 kD for pentamer.

Gene Ontology: nicotinic acetylcholine-gated receptor-channel complex (GO:0005892); membrane depolarization (GO:0051899); acetylcholine-gated cation channel activity (GO:0022848); acetylcholine binding (GO:0042166)